granzyme B
KEGG ortholog K01353
Symbol: GZMB
EC: 3.4.21.79

Pathways
- Apoptosis (map04210)
- Natural killer cell mediated cytotoxicity (map04650)
- Type I diabetes mellitus (map04940)
- Transcriptional misregulation in cancer (map05202)
- Autoimmune thyroid disease (map05320)
- Allograft rejection (map05330)
- Graft-versus-host disease (map05332)

Functional classification
- KEGG Orthology (KO) > Brite Hierarchies > Protein families: metabolism > Peptidases and inhibitors
- Enzymes > 3. Hydrolases > 3.4  Acting on peptide bonds (peptidases) > 3.4.21  Serine endopeptidases > 3.4.21.79  granzyme B
- Peptidases and inhibitors > Serine peptidases > Family S1: chymotrypsin family

Genes in model organisms
- Homo sapiens (human): GZMB
- Mus musculus (house mouse): Gzmb
- Rattus norvegicus (rat): Gzmb
- Danio rerio (zebrafish): gzm3, gzm3.2, gzm3.3, gzm3.4

References
- Afonina IS et al. Cytotoxic and non-cytotoxic roles of the CTL/NK protease granzyme B. Immunol Rev 235:105-16 (2010) doi:10.1111/j.0105-2896.2010.00908.x
- Anthony DA et al. Functional dissection of the granzyme family: cell death and inflammation. Immunol Rev 235:73-92 (2010) doi:10.1111/j.0105-2896.2010.00907.x
- Packard BZ et al. Granzyme B activity in target cells detects attack by cytotoxic lymphocytes. J Immunol 179:3812-20 (2007) doi:10.4049/jimmunol.179.6.3812
